Malonyl-CoA biosynthesis in Vibrio vulnificus (strain YJ016)

Class: Lipid metabolism

Sub-pathway: malonyl-CoA from acetyl-CoA
Step 1 of 1: Acetyl-coenzyme A carboxylase carboxyl transferase subunit alpha, gene accA (VV2540), UniProt Q7MIH6, EC 2.1.3.15
  N(6)-carboxybiotinyl-L-lysyl-[protein] + acetyl-CoA = N(6)-biotinyl-L-lysyl-[protein] + malonyl-CoA [RHEA:54728]
  Location: Cytoplasm
  Function: Component of the acetyl coenzyme A carboxylase (ACC) complex. First, biotin carboxylase catalyzes the carboxylation of biotin on its carrier protein (BCCP) and then the CO(2) group is transferred by the carboxyltransferase to acetyl-CoA to form malonyl-CoA.
  Evidence for the pathway: by sequence model
Step 1 of 1: Acetyl-coenzyme A carboxylase carboxyl transferase subunit beta, gene accD (VV2424), UniProt Q7MIU0, EC 2.1.3.15
  N(6)-carboxybiotinyl-L-lysyl-[protein] + acetyl-CoA = N(6)-biotinyl-L-lysyl-[protein] + malonyl-CoA [RHEA:54728]
  Cofactors: Zn(2+)
  Location: Cytoplasm
  Function: Component of the acetyl coenzyme A carboxylase (ACC) complex. Biotin carboxylase (BC) catalyzes the carboxylation of biotin on its carrier protein (BCCP) and then the CO(2) group is transferred by the transcarboxylase to acetyl-CoA to form malonyl-CoA.
  Evidence for the pathway: by sequence model
